Category: other
Organism: Homo sapiens
Source: Baccin2019, location

Members (8):
- AANAT, ASIP, COLQ, GNB3, GZMB, HCRT, MEPE, PTGS2